An enzyme

[Reaction]
- ATP + 3-methylbut-3-en-1-yl phosphate = ADP + 3-methylbut-3-en-1-yl diphosphate

[Reactions in KEGG]
- ATP + Isopentenyl phosphate <=> ADP + Isopentenyl diphosphate (R10093)

[Substrates]
- ATP; 3-methylbut-3-en-1-yl phosphate

[Products]
- ADP; 3-methylbut-3-en-1-yl diphosphate

[Pathways]
- Terpenoid backbone biosynthesis (map00900)
- Metabolic pathways (map01100)
- Biosynthesis of secondary metabolites (map01110)

The enzyme described above: isopentenyl phosphate kinase
EC 2.7.4.26
Class: Transferases > Transferring phosphorus-containing groups > Phosphotransferases with a phosphate group as acceptor
Systematic name: ATP:3-methylbut-3-en-1-yl-phosphate phosphotransferase
Also called: ATP:isopentenyl phosphate phosphotransferase

[Comment]
- The enzyme is involved in the mevalonate pathway in Archaea [1]. The activity has also been identified in the plant Mentha piperita (peppermint) [2]. It is strictly specific for ATP but can use other phosphate acceptors such as prenyl phosphate, geranyl phosphate, or fosfomycin.

[Orthologs]
- isopentenyl phosphate kinase (ipk, K06981): Arabidopsis AT1G26640

[History]
- EC 2.7.4.26 created 2012

[References]
- Grochowski LL et al. Methanocaldococcus jannaschii uses a modified mevalonate pathway for biosynthesis of isopentenyl diphosphate. J Bacteriol 188:3192-8 (2006) PMID:16621811
- Lange BM and Croteau R. Isopentenyl diphosphate biosynthesis via a mevalonate-independent pathway: isopentenyl monophosphate kinase catalyzes the terminal enzymatic step. Proc Natl Acad Sci U S A 96:13714-9 (1999) PMID:10570138
- Chen M and Poulter CD. Characterization of thermophilic archaeal isopentenyl phosphate kinases. Biochemistry 49:207-17 (2010) PMID:19928876
- Mabanglo MF et al. X-ray structures of isopentenyl phosphate kinase. ACS Chem Biol 5:517-27 (2010) PMID:20402538
